Organism: Homo sapiens
Assembly: Heterotetramer

Components:
1. RBX1 (E3 ubiquitin-protein ligase RBX1, UniProt P62877), 1 copy
2. CUL4B (Cullin-4B, UniProt Q13620), 1 copy
3. DDB1 (DNA damage-binding protein 1, UniProt Q16531), 1 copy
4. PHIP (PH-interacting protein, UniProt Q8WWQ0), 1 copy

EC: 2.3.2.27
Evidence: biological system reconstruction evidence based on inference from background scientific knowledge used in manual assertion (ECO:0005547)
References: PMID 16949367, PMID 33503431, PMID 30018425

Complex: CRL4-DCAF14 E3 ubiquitin ligase complex, CUL4B variant
Complex Portal accession: CPX-2412
Also called: CRL4-PHIP E3 ubiquitin ligase complex, CUL4B variant; (CRL4)DCAF14 complex; (CRL4)PHIP complex

E3 ubiquitin ligase which catalyzes the transfer of ubiquitin from an E2 enzyme to a substrate bound to a substrate receptor PHIP/DCAF14. The complex is active in stabilizing stalled replication forks, protecting nascent DNA from nuclease-mediated digestion. This activity is RAD51-dependent. PHIP binds replication origins and recruits the complex to chromatin prior to DNA replication.

Properties: The cullin protein (CUL4A/B) acts as an assembly factor that provides a scaffold for assembly of a RING box-domain protein (RBX1), the adaptor protein (DDB1) and a substrate receptor known as a DCAFs (DDB1 and Cullin4-Associated Factor) recruited by DDB1 which in turn recognize specific substrate proteins for ubiquitination. DDB1 uses one of its three beta-propeller domains to anchor to the N-terminal region of CUL4 whilst the other two form an interwoven double-propeller U-shaped fold which provide a binding surface for DCAF proteins.

Gene Ontology: replication fork processing (GO:0031297); DNA replication origin binding (GO:0003688); Cul4A-RING E3 ubiquitin ligase complex (GO:0031464); ubiquitin binding (GO:0043130); ubiquitin protein ligase activity (GO:0061630)